Organism: Escherichia coli K-12 MG1655
EC: 4.1.1.104
General function: Involved in metal ion binding
Specific function: Specific function unknown

Metabolites:
Dihydroxyacetone phosphate; L-Fuculose 1-phosphate; Lactaldehyde

Gene Ontology:
Function: binding; cation binding; ion binding; metal ion binding

References:
PMID 9278503, PMID 16738553, PMID 10986240

Protein: Putative aldolase class 2 protein ygbL (ygbL, b2738, UniProt Q46890)